ALG13 (Homo sapiens): relations recorded in Comparative Toxicogenomics Database
Pathway Commons computed the links between genes from records about chemicals. Many just mean that two genes share a chemical or a treatment in the cited papers.

ALG13 has its expression controlled by NOG [PMID 27188386].
ALG13 is affected by 2,3,7,8-tetrachlorodibenzodioxine [PMID 22574217]; Arsenic Trioxide [PMID 15761015]; Copper [PMID 20971185]; acrolein [PMID 32699268, 32845096]; alpha-pinene [PMID 32699268]; aristolochic acid A [PMID 33212167]; arsenite(3-) [PMID 22959463]; atrazine [PMID 22378314, 31315571]; benzo[a]pyrene [PMID 27901495, 30157460]; benzo[e]pyrene [PMID 30157460]; bisphenol A [PMID 31601247, 33376534]; calcitriol [PMID 16002434]; cobalt dichloride [PMID 19376846]; dorsomorphin [PMID 27188386]; doxorubicin [PMID 29803840]; hydrogen peroxide [PMID 20044591]; isotretinoin [PMID 20436886]; methapyrilene [PMID 30157460]; ochratoxin A [PMID 19287073]; ozone [PMID 32699268, 32845096]; quercetin [PMID 21632981]; sodium arsenite [PMID 28595984, 34032870, 36209798]; thimerosal [PMID 27188386]; valproic acid [PMID 23179753, 24383497, 24935251, 25192806, 25716160, 26272509 and 2 more]; volatile organic compound [PMID 32699268].